RHEA:39263: (2E,13Z)-docosadienoyl-CoA + NADPH + H(+) = (13Z)-docosenoyl-CoA + NADP(+)

Participants:
- (2E,13Z)-docosadienoyl-CoA [(2E,13Z)-docosadienoyl-CoA(4−)]: CHEBI:76391; formula C43H70N7O17P3S, charge -4; SMILES CCCCCCCC/C=C\CCCCCCCCC/C=C/C(=O)SCCNC(=O)CCNC(=O)[C@H](O)C(C)(C)COP(=O)([O-])OP(=O)([O-])OC[C@H]1O[C@@H](n2cnc3c(N)ncnc32)[C@H](O)[C@@H]1OP(=O)([O-])[O-]
- NADPH [NADPH(4−)]: CHEBI:57783; formula C21H26N7O17P3, charge -4; SMILES NC(=O)C1=CN([C@@H]2O[C@H](COP(=O)([O-])OP(=O)([O-])OC[C@H]3O[C@@H](n4cnc5c(N)ncnc54)[C@H](OP(=O)([O-])[O-])[C@@H]3O)[C@@H](O)[C@H]2O)C=CC1
- H(+) [hydron]: CHEBI:15378; formula H, charge 1; SMILES [H+]
- (13Z)-docosenoyl-CoA [erucoyl-CoA(4−)]: CHEBI:74068; formula C43H72N7O17P3S, charge -4; SMILES CCCCCCCC/C=C\CCCCCCCCCCCC(=O)SCCNC(=O)CCNC(=O)[C@H](O)C(C)(C)COP(=O)([O-])OP(=O)([O-])OC[C@H]1O[C@@H](n2cnc3c(N)ncnc32)[C@H](O)[C@@H]1OP(=O)([O-])[O-]
- NADP(+) [NADP(3−)]: CHEBI:58349; formula C21H25N7O17P3, charge -3; SMILES NC(=O)c1ccc[n+]([C@@H]2O[C@H](COP(=O)([O-])OP(=O)([O-])OC[C@H]3O[C@@H](n4cnc5c(N)ncnc54)[C@H](OP(=O)([O-])[O-])[C@@H]3O)[C@@H](O)[C@H]2O)c1
Reaction SMILES (left to right): CCCCCCCC/C=C\CCCCCCCCC/C=C/C(=O)SCCNC(=O)CCNC(=O)[C@H](O)C(C)(C)COP(=O)([O-])OP(=O)([O-])OC[C@H]1O[C@@H](N2C=NC3=C2N=CN=C3N)[C@H](O)[C@@H]1OP(=O)([O-])[O-].NC(=O)C1=CN([C@@H]2O[C@H](COP(=O)([O-])OP(=O)([O-])OC[C@H]3O[C@@H](N4C=NC5=C4N=CN=C5N)[C@H](OP(=O)([O-])[O-])[C@@H]3O)[C@@H](O)[C@H]2O)C=CC1.[H+]>>CCCCCCCC/C=C\CCCCCCCCCCCC(=O)SCCNC(=O)CCNC(=O)[C@H](O)C(C)(C)COP(=O)([O-])OP(=O)([O-])OC[C@H]1O[C@@H](N2C=NC3=C2N=CN=C3N)[C@H](O)[C@@H]1OP(=O)([O-])[O-].NC(=O)C1=CC=C[N+]([C@@H]2O[C@H](COP(=O)([O-])OP(=O)([O-])OC[C@H]3O[C@@H](N4C=NC5=C4N=CN=C5N)[C@H](OP(=O)([O-])[O-])[C@@H]3O)[C@@H](O)[C@H]2O)=C1
Status: approved, chemically balanced.
Gene Ontology function: GO:0019166 trans-2-enoyl-CoA reductase (NADPH) activity
Specific form of: a long-chain (2E)-enoyl-CoA + NADPH + H(+) = a long-chain 2,3-saturated fatty acyl-CoA + NADP(+) (RHEA:87663)

Literature: PMID:12482854
